# Ganglioside GD1b(d20:0)

SwissLipids class SLM:000758434.
Synonyms: beta-D-galactosyl-(1->3)-N-acetyl-beta-D-galactosaminyl-(1->4)-[N-acetyl-alpha-neuraminosyl-(2->8)-N-acetyl-alpha-neuraminosyl-(2->3)]-beta-D-galactosyl-(1->4)-beta-D-glucosyl-(1<->1')-ceramide(d20:0)(2-)
Parent class: Ganglioside GD1b
Formula: C69H117N4O39R
SMILES: [C@@]1(O[C@]([C@@H]([C@H](C1)O)NC(C)=O)([C@@H]([C@@H](CO)O)O)[H])(C([O-])=O)O[C@@H]([C@H]([C@@]2(O[C@](O[C@H]3[C@H]([C@H](O[C@H]([C@@H]3O)O[C@@H]4[C@H](O[C@@H](OC[C@@H]([C@@H](CCCCCCCCCCCCCCCCC)O)NC(=O)*)[C@@H]([C@H]4O)O)CO)CO)O[C@H]5[C@@H]([C@H]([C@@H](O)[C@H](O5)CO)O[C@@H]6O[C@@H]([C@@H]([C@@H]([C@H]6O)O)O)CO)NC(C)=O)(C[C@H](O)[C@H]2NC(=O)C)C([O-])=O)[H])O)CO
ChEBI: CHEBI:141653
Lipid structures in the class: 85